7,9,12-Decaketide intermediate 4 + NADPH + H+ <=> 7,9,12-Decaketide intermediate 5 + NADP+
KEGG reaction R09264

## Equation
7,9,12-Decaketide intermediate 4 + NADPH + H+ <=> 7,9,12-Decaketide intermediate 5 + NADP+

## Compounds
- NADPH (C00005, C21H30N7O17P3)
- NADP+ (C00006, C21H29N7O17P3)
- H+ (C00080, H)
- 7,9,12-Decaketide intermediate 4 (C18333, C21H23O10SR)
- 7,9,12-Decaketide intermediate 5 (C18334, C21H25O10SR)

## Substrate-product pairs
- NADPH / NADP+ (RC00001)
- 7,9,12-Decaketide intermediate 4 / 7,9,12-Decaketide intermediate 5 (RC00144)

## Pathways
- Biosynthesis of type II polyketide backbone (map01056)
- Metabolic pathways (map01100)
- Biosynthesis of secondary metabolites (map01110)

## Enzymes
- (EC 1.1.1.-)

## Orthologs
- ketoreductase (actIII, oxyJ, K12420)

## Comment
- ketoreductase, AknA, DpsE
